Pathway figure: Commonalities in epileptogenic processes from different acute brain insults. Does it translate?
Paper: Commonalities in epileptogenic processes from different acute brain insults. Does it translate?. Pavel Klein, et al. Epilepsia. 2018 Jan;59(1):37-66. PMC5993212, F7
Candidate Homo sapiens genes, from OCR of the figure and alias matching: BDNF, HMGB1, MYD88, TSC1, TSC2, IRAK1, IRAK4, PLCG1, MTOR, TRAF6

Caption: Epileptogenic brain injuries, including TBI, stroke, and SE, increase levels of growth factors, cytokines and hormones that activate the (A) JAK/STAT, IL-1R1/TLR4 and mTORC1 signaling and (B) BDNF/trkB/PLCγ signaling pathways resulting in altered expression of genes and proteins involved in cell growth, cell survival, cell proliferation, neurotransmission, learning and memory, potentially contributing to epileptogenesis and cognitive co-morbidities.
